Pathway: cAMP signaling pathway - Homo sapiens (human)
KEGG pathway hsa04024
Organism: Homo sapiens (human) (Eukaryotes > Animals > Mammals > Primates)
Class: Environmental Information Processing > Signal transduction

cAMP is one of the most common and universal second messengers, and its formation is promoted by adenylyl cyclase (AC) activation after ligation of G protein-coupled receptors (GPCRs) by ligands including hormones, neurotransmitters, and other signaling molecules. cAMP regulates pivotal physiologic processes including metabolism, secretion, calcium homeostasis, muscle contraction, cell fate, and gene transcription. cAMP acts directly on three main targets: protein kinase A (PKA), the exchange protein activated by cAMP (Epac), and cyclic nucleotide-gated ion channels (CNGCs). PKA modulates, via phosphorylation, a number of cellular substrates, including transcription factors, ion channels, transporters, exchangers, intracellular Ca2+ -handling proteins, and the contractile machinery. Epac proteins function as guanine nucleotide exchange factors (GEFs) for both Rap1 and Rap2. Various effector proteins, including adaptor proteins implicated in modulation of the actin cytoskeleton, regulators of G proteins of the Rho family, and phospholipases, relay signaling downstream from Rap.

Interactions and regulation:
- Key: -> activation, -| inhibition, => induced expression, =| repressed expression, --- binding, -+- dissociation, ..> indirect effect, -/- lost interaction, ... state change.
- Prostaglandin I2 -> ADCYAP1R1 group (ADCYAP1R1, ADORA2A, CRHR1, CRHR2, GPR119, ADRB1, ADRB2, DRD1, DRD5, FSHR, GIPR, GLP1R, HTR4, HTR6, LHCGR, MC2R, NPR1, PTGER2, TSHR, VIPR2)
- ADCYAP1R1 group -> GNAS
- GNAS -> ADCY1 group (ADCY1, ADCY2, ADCY3, ADCY5, ADCY6, ADCY7, ADCY8, ADCY9, ADCY4)
- ADCY1 group -> 3',5'-Cyclic AMP
- 3',5'-Cyclic AMP -> HCN4/HCN2; CNGB1 group (CNGB1, CNGA1, CNGA2, CNGA3, CNGA4, CNGB3); RAPGEF3/RAPGEF4; PRKACA/PRKACB/PRKACG; POPDC1/POPDC2/POPDC3
- RAPGEF3/RAPGEF4 -> RRAS2/RRAS; MAPK8/MAPK9/MAPK10; RAP1A/RAP1B
- RRAS2/RRAS -> PLD1/PLD2; PLCE1
- PLCE1 -> Diacylglycerol; D-myo-Inositol 1,4,5-trisphosphate
- PLD1/PLD2 -> Phosphatidate
- RAP1A/RAP1B -> PLCE1; TIAM1; VAV3/VAV1/VAV2; ARAP3; AFDN; PIK3CA group (PIK3CA, PIK3CB, PIK3CD, PIK3R1, PIK3R2, PIK3R3); BRAF; RAF1
- VAV3/VAV1/VAV2 -> RAC1/RAC2/RAC3
- RAC1/RAC2/RAC3 -> PAK1
- TIAM1 -> RAC1/RAC2/RAC3
- ARAP3 -| RHOA
- BRAF -> MAP2K1/MAP2K2 (phosphorylation)
- MAP2K1/MAP2K2 -> MAPK1/MAPK3 (phosphorylation)
- MAPK1/MAPK3 -> CREB3 group (CREB3, CREB1, CREB3L4, CREB3L2, CREB3L3, CREB3L1, CREB5) (phosphorylation)
- CREB3 group => BDNF; FOS; JUN
- RAF1 -> MAP2K1/MAP2K2 (phosphorylation)
- PIK3CA group -> AKT3/AKT1/AKT2 (indirect effect)
- PRKACA/PRKACB/PRKACG -> SOX9; ORAI1
- PRKACA/PRKACB/PRKACG -| BAD; RHOA; NFATC1; GLI3; RAF1 (phosphorylation)
- PRKACA/PRKACB/PRKACG -> PPP1R1B; the complex of CREBBP/EP300 + CREB3 group; the complex of NFKB1/RELA + NFKBIA; PPARA; PLN; RYR2; GRIN3A group (GRIN3A, GRIN3B, GRIN1, GRIN2A, GRIN2B, GRIN2C, GRIN2D); GRIA1 group (GRIA1, GRIA2, GRIA3, GRIA4); CFTR; FXYD1; SLC9A1; ATP2B1 group (ATP2B1, ATP2B2, ATP2B3, ATP2B4); CACNA1C group (CACNA1C, CACNA1D, CACNA1F, CACNA1S); PDE10A group (PDE10A, PDE3A, PDE3B, PDE4A, PDE4B, PDE4C, PDE4D); LIPE; TNNI3 (phosphorylation)
- PPP1R1B -| PPP1CA/PPP1CB/PPP1CC
- PPP1CA/PPP1CB/PPP1CC -| CREB3 group
- GLI3 => GLI1; PTCH1; HHIP
- NFATC1 => F2R
- PPARA => ACOX1/ACOX3
- SOX9 => AMH
- RHOA -> ROCK1/ROCK2
- ROCK1/ROCK2 -| PPP1R12A (phosphorylation)
- PPP1R12A -| MYL9 (dephosphorylation)
- FXYD1 --- ATP1B4 group (ATP1B4, ATP1A1, ATP1A2, ATP1A3, ATP1A4, ATP1B1, ATP1B2, ATP1B3, FXYD2)
- POPDC1/POPDC2/POPDC3 --- KCNK2
- Oleoylethanolamide -> ADCYAP1R1 group
- L-Adrenaline -> ADCYAP1R1 group; CHRM1 group (CHRM1, CHRM2, ADORA1, ADRB2, DRD2, EDNRA, GABBR1, GHSR, HCAR1, FFAR2, HTR1A, HTR1B, HTR1D, HTR1E, HTR1F, HCAR2, NPY1R, OXTR, SUCNR1, PTGER3, SSTR1, SSTR2, SSTR5, HCAR3, GABBR2)
- CHRM1 group -> GNAI1/GNAI2/GNAI3
- GNAI1/GNAI2/GNAI3 -| ADCY1 group
- VIP -> ADCYAP1R1 group
- GCG -> ADCYAP1R1 group
- GPHB5/GPHA2 -> ADCYAP1R1 group
- L-Noradrenaline -> ADCYAP1R1 group; CHRM1 group
- CGA/TSHB -> ADCYAP1R1 group
- GIP -> ADCYAP1R1 group
- NPPA -> ADCYAP1R1 group
- CRH -> ADCYAP1R1 group
- CGA/FSHB -> ADCYAP1R1 group
- ADCYAP1 -> ADCYAP1R1 group
- POMC -> ADCYAP1R1 group
- CGA/LHB -> ADCYAP1R1 group
- Serotonin -> ADCYAP1R1 group; CHRM1 group
- HCO3- -> ADCY10
- ADCY10 -> 3',5'-Cyclic AMP
- Calcium cation -> ADCY10
- Dopamine -> ADCYAP1R1 group; CHRM1 group
- 3-Hydroxyoctanoate -> CHRM1 group
- 4-Aminobutanoate -> CHRM1 group
- EDN1/EDN2/EDN3 -> CHRM1 group
- (S)-Lactate -> CHRM1 group
- SST -> CHRM1 group
- Adenosine -> ADCYAP1R1 group; CHRM1 group
- Acetylcholine -> CHRM1 group
- (R)-3-Hydroxybutanoate -> CHRM1 group
- Succinate -> CHRM1 group
- Prostaglandin E2 -> ADCYAP1R1 group; CHRM1 group
- NPY -> CHRM1 group
- GHRL -> CHRM1 group
- OXT -> CHRM1 group
- Calcium cation -> CALML6 group (CALML6, CALML5, CALM1, CALM2, CALM3, CALML3, CALML4)
- CALML6 group -> ADCY1 group
- CAMK4 group (CAMK4, CAMK2A, CAMK2B, CAMK2D, CAMK2G) -| ADCY1 group
- CAMK4 group -| PDE10A group (phosphorylation)
- NFKB1/RELA => AMH

Genes:
- AKT3 (10000): AKT serine/threonine kinase 3 [K04456; EC 2.7.11.1]
- HCN4 (10021): hyperpolarization activated cyclic nucleotide gated potassium channel 4 [K04957]
- ABCC4 (10257): ATP binding cassette subfamily C member 4 (PEL blood group) [K05673]
- MYL9 (10398): myosin light chain 9 [K12755]
- RAPGEF3 (10411): Rap guanine nucleotide exchange factor 3 [K08014]
- VAV3 (10451): vav guanine nucleotide exchange factor 3 [K05730]
- CREB3 (10488): cAMP responsive element binding protein 3 [K09048]
- ADCY1 (107): adenylate cyclase 1 [K08041; EC 4.6.1.1]
- ADCY2 (108): adenylate cyclase 2 [K08042; EC 4.6.1.1]
- CFTR (1080): CF transmembrane conductance regulator [K05031; EC 5.6.1.6]
- CGA (1081): glycoprotein hormones, alpha polypeptide [K08522]
- PDE10A (10846): phosphodiesterase 10A [K18438; EC 3.1.4.17, 3.1.4.35]
- ADCY3 (109): adenylate cyclase 3 [K08043; EC 4.6.1.1]
- P3R3URF-PIK3R3 (110117499): P3R3URF-PIK3R3 readthrough [K02649]
- RAPGEF4 (11069): Rap guanine nucleotide exchange factor 4 [K04351]
- ADCY5 (111): adenylate cyclase 5 [K08045; EC 4.6.1.1]
- POPDC1 (11149): popeye domain cAMP effector 1 [K21108]
- ADCY6 (112): adenylate cyclase 6 [K08046; EC 4.6.1.1]
- CHRM1 (1128): cholinergic receptor muscarinic 1 [K04129]
- CHRM2 (1129): cholinergic receptor muscarinic 2 [K04130]
- ADCY7 (113): adenylate cyclase 7 [K08047; EC 4.6.1.1]
- ADCY8 (114): adenylate cyclase 8 [K08048; EC 4.6.1.1]
- ADCY9 (115): adenylate cyclase 9 [K08049; EC 4.6.1.1]
- ADCYAP1 (116): adenylate cyclase activating polypeptide 1 [K05262]
- GRIN3A (116443): glutamate ionotropic receptor NMDA type subunit 3A [K05213]
- GRIN3B (116444): glutamate ionotropic receptor NMDA type subunit 3B [K05214]
- ADCYAP1R1 (117): ADCYAP receptor type I [K04587]
- GPHB5 (122876): glycoprotein hormone subunit beta 5 [K25484]
- CNGB1 (1258): cyclic nucleotide gated channel subunit beta 1 [K04952]
- CNGA1 (1259): cyclic nucleotide gated channel subunit alpha 1 [K04948]
- CNGA2 (1260): cyclic nucleotide gated channel subunit alpha 2 [K04949]
- CNGA3 (1261): cyclic nucleotide gated channel subunit alpha 3 [K04950]
- CNGA4 (1262): cyclic nucleotide gated channel subunit alpha 4 [K04951]
- ADORA1 (134): adenosine A1 receptor [K04265]
- ADORA2A (135): adenosine A2a receptor [K04266]
- CREB1 (1385): cAMP responsive element binding protein 1 [K05870]
- CREBBP (1387): CREB binding lysine acetyltransferase [K04498; EC 2.3.1.48]
- CRH (1392): corticotropin releasing hormone [K05256]
- CRHR1 (1394): corticotropin releasing hormone receptor 1 [K04578]
- CRHR2 (1395): corticotropin releasing hormone receptor 2 [K04579]
- GPR119 (139760): G protein-coupled receptor 119 [K08424]
- CREB3L4 (148327): cAMP responsive element binding protein 3 like 4 [K09048]
- ADRB1 (153): adrenoceptor beta 1 [K04141]
- ADRB2 (154): adrenoceptor beta 2 [K04142]
- CALML6 (163688): calmodulin like 6 [K02183]
- GPHA2 (170589): glycoprotein hormone subunit alpha 2 [K25483]
- DRD1 (1812): dopamine receptor D1 [K04144]
- DRD2 (1813): dopamine receptor D2 [K04145]
- DRD5 (1816): dopamine receptor D5 [K05840]
- EDN1 (1906): endothelin 1 [K16366]
- EDN2 (1907): endothelin 2 [K16367]
- EDN3 (1908): endothelin 3 [K05227]
- EDNRA (1909): endothelin receptor type A [K04197]
- ADCY4 (196883): adenylate cyclase 4 [K08044; EC 4.6.1.1]
- EP300 (2033): EP300 lysine acetyltransferase [K04498; EC 2.3.1.48]
- AKT1 (207): AKT serine/threonine kinase 1 [K04456; EC 2.7.11.1]
- AKT2 (208): AKT serine/threonine kinase 2 [K04456; EC 2.7.11.1]
- F2R (2149): coagulation factor II thrombin receptor [K03914]
- RRAS2 (22800): RAS related 2 [K07830]
- ATP1B4 (23439): ATPase Na+/K+ transporting family member beta 4 [K01540]
- FOS (2353): Fos proto-oncogene, AP-1 transcription factor subunit [K04379]
- FSHB (2488): follicle stimulating hormone subunit beta [K05250]
- FSHR (2492): follicle stimulating hormone receptor [K04247]
- GABBR1 (2550): gamma-aminobutyric acid type B receptor subunit 1 [K04615]
- GCG (2641): glucagon [K05259]
- AMH (268): anti-Mullerian hormone [K04665]
- GHSR (2693): growth hormone secretagogue receptor [K04284]
- GIP (2695): gastric inhibitory polypeptide [K05258]
- GIPR (2696): gastric inhibitory polypeptide receptor [K04580]
- HCAR1 (27198): hydroxycarboxylic acid receptor 1 [K08401]
- GLI1 (2735): GLI family zinc finger 1 [K16797]
- GLI3 (2737): GLI family zinc finger 3 [K06230]
- GLP1R (2740): glucagon like peptide 1 receptor [K04581]
- GNAI1 (2770): G protein subunit alpha i1 [K04630]
- GNAI2 (2771): G protein subunit alpha i2 [K04630]
- GNAI3 (2773): G protein subunit alpha i3 [K04630]
- GNAS (2778): GNAS complex locus [K04632]
- FFAR2 (2867): free fatty acid receptor 2 [K04328]
- GRIA1 (2890): glutamate ionotropic receptor AMPA type subunit 1 [K05197]
- GRIA2 (2891): glutamate ionotropic receptor AMPA type subunit 2 [K05198]
- GRIA3 (2892): glutamate ionotropic receptor AMPA type subunit 3 [K05199]
- GRIA4 (2893): glutamate ionotropic receptor AMPA type subunit 4 [K05200]
- GRIN1 (2902): glutamate ionotropic receptor NMDA type subunit 1 [K05208]
- GRIN2A (2903): glutamate ionotropic receptor NMDA type subunit 2A [K05209]
- GRIN2B (2904): glutamate ionotropic receptor NMDA type subunit 2B [K05210]
- GRIN2C (2905): glutamate ionotropic receptor NMDA type subunit 2C [K05211]
- GRIN2D (2906): glutamate ionotropic receptor NMDA type subunit 2D [K05212]
- HTR1A (3350): 5-hydroxytryptamine receptor 1A [K04153]
- HTR1B (3351): 5-hydroxytryptamine receptor 1B [K04153]
- HTR1D (3352): 5-hydroxytryptamine receptor 1D [K04153]
- HTR1E (3354): 5-hydroxytryptamine receptor 1E [K04153]
- HTR1F (3355): 5-hydroxytryptamine receptor 1F [K04153]
- HTR4 (3360): 5-hydroxytryptamine receptor 4 [K04160]
- HTR6 (3362): 5-hydroxytryptamine receptor 6 [K04162]
- HCAR2 (338442): hydroxycarboxylic acid receptor 2 [K08402]
- JUN (3725): Jun proto-oncogene, AP-1 transcription factor subunit [K04448]
- KCNK2 (3776): potassium two pore domain channel subfamily K member 2 [K04913]
- RHOA (387): ras homolog family member A [K04513]
- LHB (3972): luteinizing hormone subunit beta [K08521]
- LHCGR (3973): luteinizing hormone/choriogonadotropin receptor [K04248]
- LIPE (3991): lipase E, hormone sensitive type [K07188; EC 3.1.1.79]
- MC2R (4158): melanocortin 2 receptor [K04200]
- AFDN (4301): afadin, adherens junction formation factor [K05702]
- PPP1R12A (4659): protein phosphatase 1 regulatory subunit 12A [K06270]
- ATP1A1 (476): ATPase Na+/K+ transporting subunit alpha 1 [K01539; EC 7.2.2.13]
- ATP1A2 (477): ATPase Na+/K+ transporting subunit alpha 2 [K01539; EC 7.2.2.13]
- NFATC1 (4772): nuclear factor of activated T cells 1 [K04446]
- ATP1A3 (478): ATPase Na+/K+ transporting subunit alpha 3 [K01539; EC 7.2.2.13]
- NFKB1 (4790): nuclear factor kappa B subunit 1 [K02580]
- NFKBIA (4792): NFKB inhibitor alpha [K04734]
- ATP1A4 (480): ATPase Na+/K+ transporting subunit alpha 4 [K01539; EC 7.2.2.13]
- ATP1B1 (481): ATPase Na+/K+ transporting subunit beta 1 [K01540]
- ATP1B2 (482): ATPase Na+/K+ transporting subunit beta 2 [K01540]
- ATP1B3 (483): ATPase Na+/K+ transporting subunit beta 3 [K01540]
- NPY (4852): neuropeptide Y [K05232]
- FXYD2 (486): FXYD domain containing ion transport regulator 2 [K01538]
- ATP2A1 (487): ATPase sarcoplasmic/endoplasmic reticulum Ca2+ transporting 1 [K05853; EC 7.2.2.10]
- NPPA (4878): natriuretic peptide A [K12334]
- ATP2A2 (488): ATPase sarcoplasmic/endoplasmic reticulum Ca2+ transporting 2 [K05853; EC 7.2.2.10]
- NPR1 (4881): natriuretic peptide receptor 1 [K12323; EC 4.6.1.2]
- NPY1R (4886): neuropeptide Y receptor Y1 [K04204]
- ATP2A3 (489): ATPase sarcoplasmic/endoplasmic reticulum Ca2+ transporting 3 [K05853; EC 7.2.2.10]
- ATP2B1 (490): ATPase plasma membrane Ca2+ transporting 1 [K05850; EC 7.2.2.10]
- ATP2B2 (491): ATPase plasma membrane Ca2+ transporting 2 [K05850; EC 7.2.2.10]
- ATP2B3 (492): ATPase plasma membrane Ca2+ transporting 3 [K05850; EC 7.2.2.10]
- ATP2B4 (493): ATPase plasma membrane Ca2+ transporting 4 [K05850; EC 7.2.2.10]
- OXT (5020): oxytocin/neurophysin I prepropeptide [K05243]
- OXTR (5021): oxytocin receptor [K04229]
- PAK1 (5058): p21 (RAC1) activated kinase 1 [K04409; EC 2.7.11.1]
- ACOX1 (51): acyl-CoA oxidase 1 [K00232; EC 1.3.3.6]
- PLCE1 (51196): phospholipase C epsilon 1 [K05860; EC 3.1.4.11]
- PDE3A (5139): phosphodiesterase 3A [K13296, K19021; EC 3.1.4.17, 3.1.4.17]
- PDE3B (5140): phosphodiesterase 3B [K13296; EC 3.1.4.17]
- PDE4A (5141): phosphodiesterase 4A [K13293; EC 3.1.4.53]
- PDE4B (5142): phosphodiesterase 4B [K13293; EC 3.1.4.53]
- PDE4C (5143): phosphodiesterase 4C [K13293; EC 3.1.4.53]
- PDE4D (5144): phosphodiesterase 4D [K13293; EC 3.1.4.53]
- GHRL (51738): ghrelin and obestatin prepropeptide [K05254]
- CALML5 (51806): calmodulin like 5 [K02183]
- PIK3CA (5290): phosphatidylinositol-4,5-bisphosphate 3-kinase catalytic subunit alpha [K00922; EC 2.7.1.153]
- PIK3CB (5291): phosphatidylinositol-4,5-bisphosphate 3-kinase catalytic subunit beta [K00922; EC 2.7.1.153]
- PIK3CD (5293): phosphatidylinositol-4,5-bisphosphate 3-kinase catalytic subunit delta [K00922; EC 2.7.1.153]
- PIK3R1 (5295): phosphoinositide-3-kinase regulatory subunit 1 [K02649]
- PIK3R2 (5296): phosphoinositide-3-kinase regulatory subunit 2 [K02649]
- PLD1 (5337): phospholipase D1 [K01115; EC 3.1.4.4]
- PLD2 (5338): phospholipase D2 [K01115; EC 3.1.4.4]
- FXYD1 (5348): FXYD domain containing ion transport regulator 1 [K13360]
- PLN (5350): phospholamban [K05852]
- POMC (5443): proopiomelanocortin [K05228]
- PPARA (5465): peroxisome proliferator activated receptor alpha [K07294]
- CNGB3 (54714): cyclic nucleotide gated channel subunit beta 3 [K04953]
- PPP1CA (5499): protein phosphatase 1 catalytic subunit alpha [K06269; EC 3.1.3.16]
- PPP1CB (5500): protein phosphatase 1 catalytic subunit beta [K06269; EC 3.1.3.16]
- PPP1CC (5501): protein phosphatase 1 catalytic subunit gamma [K06269; EC 3.1.3.16]
- PRKACA (5566): protein kinase cAMP-activated catalytic subunit alpha [K04345; EC 2.7.11.11]
- PRKACB (5567): protein kinase cAMP-activated catalytic subunit beta [K04345; EC 2.7.11.11]
- PRKACG (5568): protein kinase cAMP-activated catalytic subunit gamma [K04345; EC 2.7.11.11]
- ADCY10 (55811): adenylate cyclase 10 [K11265; EC 4.6.1.1]
- MAPK1 (5594): mitogen-activated protein kinase 1 [K04371; EC 2.7.11.24]
- MAPK3 (5595): mitogen-activated protein kinase 3 [K04371; EC 2.7.11.24]
- MAPK8 (5599): mitogen-activated protein kinase 8 [K04440; EC 2.7.11.24]
- MAPK9 (5601): mitogen-activated protein kinase 9 [K04440; EC 2.7.11.24]
- MAPK10 (5602): mitogen-activated protein kinase 10 [K04440; EC 2.7.11.24]
- MAP2K1 (5604): mitogen-activated protein kinase kinase 1 [K04368; EC 2.7.12.2]
- MAP2K2 (5605): mitogen-activated protein kinase kinase 2 [K04369; EC 2.7.12.2]
- SUCNR1 (56670): succinate receptor 1 [K10042]
- BAD (572): BCL2 associated agonist of cell death [K02158]
- PTCH1 (5727): patched 1 [K06225]
- PTGER2 (5732): prostaglandin E receptor 2 [K04259]
- PTGER3 (5733): prostaglandin E receptor 3 [K04260]
- RAC1 (5879): Rac family small GTPase 1 [K04392]
- RAC2 (5880): Rac family small GTPase 2 [K07860]
- RAC3 (5881): Rac family small GTPase 3 [K07861]
- RAF1 (5894): Raf-1 proto-oncogene, serine/threonine kinase [K04366; EC 2.7.11.1]
- RAP1A (5906): RAP1A, member of RAS oncogene family [K04353]
- RAP1B (5908): RAP1B, member of RAS oncogene family [K07836]
- RELA (5970): RELA proto-oncogene, NF-kB subunit [K04735]
- ROCK1 (6093): Rho associated coiled-coil containing protein kinase 1 [K04514; EC 2.7.11.39]
- HCN2 (610): hyperpolarization activated cyclic nucleotide gated potassium and sodium channel 2 [K04955]
- RRAS (6237): RAS related [K07829]
- RYR2 (6262): ryanodine receptor 2 [K04962]
- BDNF (627): brain derived neurotrophic factor [K04355]
- POPDC2 (64091): popeye domain cAMP effector 2 [K26206]
- POPDC3 (64208): popeye domain cAMP effector 3 [K26207]
- HHIP (64399): hedgehog interacting protein [K06231]
- ARAP3 (64411): ArfGAP with RhoGAP domain, ankyrin repeat and PH domain 3 [K12490]
- CREB3L2 (64764): cAMP responsive element binding protein 3 like 2 [K09048]
- SLC9A1 (6548): solute carrier family 9 member A1 [K05742]
- SOX9 (6662): SRY-box transcription factor 9 [K18435]
- BRAF (673): B-Raf proto-oncogene, serine/threonine kinase [K04365; EC 2.7.11.1]
- SST (6750): somatostatin [K05237]
- SSTR1 (6751): somatostatin receptor 1 [K04217]
- SSTR2 (6752): somatostatin receptor 2 [K04218]
- SSTR5 (6755): somatostatin receptor 5 [K04221]
- TIAM1 (7074): TIAM Rac1 associated GEF 1 [K05731]
- TNNI3 (7137): troponin I3, cardiac type [K12044]
- TSHB (7252): thyroid stimulating hormone subunit beta [K05251]
- TSHR (7253): thyroid stimulating hormone receptor [K04249]
- VAV1 (7409): vav guanine nucleotide exchange factor 1 [K05730]
- VAV2 (7410): vav guanine nucleotide exchange factor 2 [K05730]
- VIP (7432): vasoactive intestinal peptide [K05264]
- VIPR2 (7434): vasoactive intestinal peptide receptor 2 [K04590]
- CACNA1C (775): calcium voltage-gated channel subunit alpha1 C [K04850]
- CACNA1D (776): calcium voltage-gated channel subunit alpha1 D [K04851]
- CACNA1F (778): calcium voltage-gated channel subunit alpha1 F [K04853]
- CACNA1S (779): calcium voltage-gated channel subunit alpha1 S [K04857]
- CALM1 (801): calmodulin 1 [K02183]
- CALM2 (805): calmodulin 2 [K02183]
- CALM3 (808): calmodulin 3 [K02183]
- CALML3 (810): calmodulin like 3 [K02183]
- CAMK4 (814): calcium/calmodulin dependent protein kinase IV [K05869; EC 2.7.11.17]
- CAMK2A (815): calcium/calmodulin dependent protein kinase II alpha [K04515; EC 2.7.11.17]
- CAMK2B (816): calcium/calmodulin dependent protein kinase II beta [K04515; EC 2.7.11.17]
- CAMK2D (817): calcium/calmodulin dependent protein kinase II delta [K04515; EC 2.7.11.17]
- CAMK2G (818): calcium/calmodulin dependent protein kinase II gamma [K04515; EC 2.7.11.17]
- ACOX3 (8310): acyl-CoA oxidase 3, pristanoyl [K00232; EC 1.3.3.6]
- PPP1R1B (84152): protein phosphatase 1 regulatory inhibitor subunit 1B [K15494]
- CREB3L3 (84699): cAMP responsive element binding protein 3 like 3 [K09048]
- ORAI1 (84876): ORAI calcium release-activated calcium modulator 1 [K16056]
- PIK3R3 (8503): phosphoinositide-3-kinase regulatory subunit 3 [K02649]
- HCAR3 (8843): hydroxycarboxylic acid receptor 3 [K08402]
- CREB3L1 (90993): cAMP responsive element binding protein 3 like 1 [K09048]
- CALML4 (91860): calmodulin like 4 [K02183]
- ROCK2 (9475): Rho associated coiled-coil containing protein kinase 2 [K04514, K17388; EC 2.7.11.39, 2.7.11.39]
- GABBR2 (9568): gamma-aminobutyric acid type B receptor subunit 2 [K04615]
- CREB5 (9586): cAMP responsive element binding protein 5 [K09047]

Compounds on the reference map, across all species:
AMP; Succinate; Calcium cation; H+; Diacylglycerol; (S)-Lactate; Adenosine; Potassium cation; HCO3-; 4-Aminobutanoate; Phosphatidate; L-Noradrenaline; 3',5'-Cyclic AMP; Prostaglandin E2; Cl-; Serotonin; L-Adrenaline; (R)-3-Hydroxybutanoate; D-myo-Inositol 1,4,5-trisphosphate; Prostaglandin I2; Sodium cation; Acetylcholine; Dopamine; Oleoylethanolamide; 3-Hydroxyoctanoate

Network elements:
- CRHR-PKA-ACTH signaling pathway (N00324): CRH -> CRHR -> GNAS -> ADCY -> cAMP -> PKA -> CREB -> ACTH
- LHCGR-GNAS-PKA signaling pathway (N00885): (LHB+CGA) -> LHCGR -> GNAS -> ADCY -> cAMP -> PKA
- FSHR-GNAS-PKA signaling pathway (N00922): (CGA+FSHB) -> FSHR -> GNAS -> ADCY -> cAMP -> PKA

Drugs:
- Epinephrine (USP/INN); Scopolamine (INN); Aminophylline (USP/INN); Inamrinone (USP); Baclofen (JP19/USP/INN); Carvedilol (JP19/USP/INN); Dipyridamole (JP19/USP/INN); Theophylline (JP19); Timolol (USAN); Milrinone (JAN/USP/INN); Misoprostol (JAN/USP/INN); Nadolol (JP19/USP/INN); Octreotide (USAN/INN); Propantheline bromide (JP19/USP/INN); Caffeine (USP); Betaxolol hydrochloride (JP19/USP); Carteolol hydrochloride (JP19/USP); Labetalol hydrochloride (JP19/USP); Timolol maleate (JP19/USP); Diltiazem hydrochloride (JP19/USP); Bepridil hydrochloride (USAN); Dobutamine hydrochloride (JP19/USP); Bisoprolol fumarate (JP19/USP); Amiodarone hydrochloride (JP19/USP); Albuterol sulfate (USP); Bitolterol mesylate (USAN); Metaproterenol sulfate (USP); Pirbuterol acetate (USAN); Salmeterol xinafoate (JAN/USP); Terbutaline sulfate (JP19/USP); Dyphylline (USP); Dicyclomine hydrochloride (JAN/USP); Flavoxate hydrochloride (JP19/USP); Epinephrine hydrochloride (JAN); Oxyphencyclimine hydrochloride (JAN); Trospium chloride (JAN/USP/INN); Pimobendan (JAN/USAN/INN); Piperidolate hydrochloride (JAN); Monatepil maleate (JAN/USAN); Tiemonium iodide (JAN/INN); Trapidil (JP19/INN); Bucladesine sodium (JAN); Ritodrine hydrochloride (JP19/USP); Pirbuterol hydrochloride (JAN/USAN); Clenbuterol hydrochloride (JAN/USP); Tulobuterol hydrochloride (JP19); Formoterol fumarate (USP); Prifinium bromide (JAN/INN); Ibudilast (JP19/INN); Fenoterol hydrobromide (JAN); Caffeine hydrate (JP19); Amosulalol hydrochloride (JP19); Etilefrine hydrochloride (JP19); Mabuterol hydrochloride (JAN); Propentofylline (JAN/INN); Methoxyphenamine hydrochloride (JAN); Nipradilol (JAN/INN); Colforsin daropate hydrochloride (JAN); Cilomilast (JAN/USAN/INN); Theophylline sodium acetate (JAN); Proxyphylline (JAN/INN); Rolipram (JAN/USAN/INN); Arotinolol hydrochloride (JP19); Clorprenaline hydrochloride (JAN/USAN); Enprostil (JAN/USAN/INN); Cilostazol (JP19/USP/INN); Docarpamine (JAN/INN); Indenolol hydrochloride (JP19); Trimetoquinol hydrochloride; Oxtriphylline (USP); Scopolamine hydrobromide (USP); Inamrinone ethylenelactate; Milrinone lactate; Isoetharine hydrochloride (USP); Albuterol (USP); Epinephrine bitartrate (USP); Tulobuterol (JP19/INN); Ipratropium bromide (USP); Papaverine hydrochloride (JP19/USP); Octreotide acetate (JAN); Levalbuterol hydrochloride (USP); Bisoprolol (JAN/USAN/INN); Ritodrine (USAN/INN); Hexoprenaline sulfate (USAN); Procaterol hydrochloride (USAN); Flutropium bromide (JAN); Timepidium bromide hydrate (JP19); Etazolate hydrochloride (USAN); Amiodarone (USAN/INN); Arbutamine hydrochloride (USAN); Arformoterol tartrate (USAN); Arofylline (USAN/INN); Bamifylline hydrochloride (USAN); Bemoradan (USAN/INN); Benzilonium bromide (USAN/INN); Bunolol hydrochloride (USAN); Butaprost (USAN/INN); Carperitide (USAN/INN); Carbuterol hydrochloride (USAN); Carvedilol phosphate (USAN); Cipamfylline (USAN/INN); Colforsin (USAN/INN); Colterol mesylate (USAN); Darodipine (USAN/INN); Diltiazem malate (USAN); Dobutamine (USAN/INN); Dopexamine (USAN/INN); Dopexamine hydrochloride (USAN); Doxofylline (USAN/INN); Enoximone (USAN/INN); Enprofylline (USAN/INN); Epinephryl borate (USP); Etafedrine hydrochloride (USAN); Fenoterol (USAN/INN); Filaminast (USAN/INN); Imazodan hydrochloride (USAN); Indolidan (USAN/INN); Isoetharine (USP); Isoetharine mesylate (USP); Isomazole hydrochloride (USAN); Lanreotide acetate (JAN/USAN); Levalbuterol sulfate (USAN); Levalbuterol tartrate (USAN); Levobetaxolol hydrochloride (USAN); Levosimendan (USAN/INN); Lixazinone sulfate (USAN); Mebeverine hydrochloride (USAN); Metaproterenol polistirex (USAN); Trimetoquinol hydrochloride hydrate (JP19); Octreotide pamoate (USAN); Formoterol fumarate hydrate (JP19); Oxagrelate (USAN/INN); Procaterol hydrochloride hydrate (JP19); Aminophylline hydrate (JP19); Piclamilast (USAN/INN); Picumeterol fumarate (USAN); Piroximone (USAN); Prinoxodan (USAN/INN); Quinelorane hydrochloride (USAN); Quinpirole hydrochloride (USAN); Racepinephrine (USP/INN); Racepinephrine hydrochloride (USP); Regadenoson (USAN); Reproterol hydrochloride (USAN); Rimiterol hydrobromide (USAN); Roflumilast (JAN/USAN/INN); Salmeterol (USAN/INN); Seglitide acetate (USAN); Sibenadet hydrochloride (USAN); Soterenol hydrochloride (USAN); Theophylline (USP); Theophylline sodium glycinate (USP); Tibenelast sodium (USAN); Zinterol hydrochloride (USAN); Octreotide acetate (USP); Bedoradrine sulfate (USAN); Oxyphenonium bromide (INN); Difemerine (INN); Drotaverine (INN); Moxaverine (INN); Pinaverium bromide (INN); Ivabradine (USAN/INN); Mepindolol (INN); Bambuterol (INN); Papaverine (BAN); Papaverine sulfate; Amosulalol (INN); Arformoterol (INN); Arotinolol (INN); Bambuterol hydrochloride; Bamifylline (INN); Bepridil (INN); Betaxolol (INN); Bitolterol (INN); Bucladesine (INN); Caffeine citrate (USP); Carteolol (INN); Clazosentan sodium (JAN/USAN); Clenbuterol (INN); Dicycloverine (INN); Dihydroergocryptine; Diltiazem (INN); Drotaverine hydrochloride; Etilefrine (INN); Flavoxate (INN); Formoterol (INN); Hexoprenaline (INN); Indenolol (INN); Ivabradine hydrochloride (JAN/USAN); Labetalol (INN); Levosalbutamol (INN); Mebeverine (INN); Moxaverine hydrochloride; Orciprenaline (INN); Oxyphencyclimine (INN); Piperidolate (INN); Pirbuterol (INN); Procaterol (INN); Reproterol (INN); Terbutaline (INN); Timolol (INN); Tretoquinol (INN); Apremilast (JAN/USAN); Arbaclofen placarbil (USAN/INN); Milveterol hydrochloride (USAN); Indacaterol (USAN/INN); Indacaterol maleate (JAN/USAN); Vilanterol (USAN/INN); Vilanterol trifenatate (JAN/USAN); Vorapaxar (USAN/INN); Vorapaxar sulfate (JAN/USAN); Arbaclofen (USAN); Theosalicin (JAN); Levosemotiadil fumarate (JAN); Olodaterol hydrochloride (JAN/USAN); Olodaterol (USAN/INN); Pasireotide (USAN); Abediterol (USAN/INN); Abediterol napadisylate (USAN); Pasireotide diaspartate; Batefenterol (USAN); Batefenterol succinate (USAN); Macimorelin acetate (USAN); Macimorelin (USAN); Pasireotide pamoate (JAN); Etripamil (USAN/INN); Indacaterol acetate (JAN); Lutetium (177Lu) oxodotreotide (INN); Tamolarizine hydrochloride (JAN); Mardepodect (USAN/INN); Veldoreotide (USAN/INN); Octreotide hydrochloride (USAN); Balipodect (USAN/INN); Lotamilast (USAN/INN); Difamilast (JAN/USAN); Tirzepatide (JAN/USAN); Ciforadenant (USAN); Aminophylline dihydrate; Clazosentan (USAN/INN); Ensifentrine (USAN/INN); Tidutamab (USAN/INN); Danuglipron (USAN); Danuglipron tromethamine (USAN); Inupadenant (USAN); Inupadenant hydrochloride (USAN); Felcisetrag (USAN/INN); Zatolmilast (USAN); Mazdutide (USAN/INN); Valiloxybate (USAN); Inobrodib (USAN); Tranimilast (USAN/INN); Paltusotine (USAN/INN); Paltusotine hydrochloride (JAN/USAN); Orforglipron calcium (JAN/USAN); Orforglipron (USAN); Regadenoson (INN); Nelutroctiv (USAN/INN); Idrebormilast (USAN); Pemvidutide (USAN/INN); Survodutide (USAN/INN); Pocenbrodib (USAN/INN); Pocenbrodib hydrochloride (USAN); Nerandomilast (JAN/USAN/INN); Zegocractin (USAN/INN); Gemlapodect (USAN/INN); Surlorian (USAN/INN); Surlorian fumarate (USAN); Naperiglipron (USAN); Naperiglipron erbumine (USAN); Vanoglipel (USAN); Aleniglipron (USAN/INN); Aleniglipron L-alginine (USAN); Vixticibart (USAN/INN); Maridebart (USAN/INN); Elecoglipron (USAN/INN)

Related pathways:
- Fatty acid degradation; Rap1 signaling pathway; Calcium signaling pathway; PI3K-Akt signaling pathway; Apoptosis; Cardiac muscle contraction; Hedgehog signaling pathway; Long-term potentiation; Olfactory transduction; Pancreatic secretion; Bile secretion

References:
- Fimia GM and Sassone-Corsi P. Cyclic AMP signalling. J Cell Sci 114:1971-2 (2001)
- Serezani CH et al. Cyclic AMP: master regulator of innate immune cell function. Am J Respir Cell Mol Biol 39:127-32 (2008) doi:10.1165/rcmb.2008-0091TR
- Oldenburger A et al. Multiple facets of cAMP signalling and physiological impact: cAMP compartmentalization in the lung. Pharmaceuticals (Basel) 5:1291-331 (2012) doi:10.3390/ph5121291
- Ahuja M et al. cAMP and Ca signaling in secretory epithelia: Crosstalk and synergism. Cell Calcium 55:385-393 (2014) doi:10.1016/j.ceca.2014.01.006
- Shirshev SV. Role of Epac proteins in mechanisms of cAMP-dependent immunoregulation. Biochemistry (Mosc) 76:981-98 (2011) doi:10.1134/S000629791109001X
- Roscioni SS et al. Epac: effectors and biological functions. Naunyn Schmiedebergs Arch Pharmacol 377:345-57 (2008) doi:10.1007/s00210-007-0246-7
- Roberts OL and Dart C. cAMP signalling in the vasculature: the role of Epac (exchange protein directly activated by cAMP). Biochem Soc Trans 42:89-97 (2014) doi:10.1042/BST20130253
- Schaub MC et al. Integration of calcium with the signaling network in cardiac myocytes. J Mol Cell Cardiol 41:183-214 (2006) doi:10.1016/j.yjmcc.2006.04.005
- Triposkiadis F et al. The sympathetic nervous system in heart failure physiology, pathophysiology, and clinical implications. J Am Coll Cardiol 54:1747-62 (2009) doi:10.1016/j.jacc.2009.05.015
- Saucerman JJ and McCulloch AD. Mechanistic systems models of cell signaling networks: a case study of myocyte adrenergic regulation. Prog Biophys Mol Biol 85:261-78 (2004) doi:10.1016/j.pbiomolbio.2004.01.005
- Yang JH and Saucerman JJ. Computational models reduce complexity and accelerate insight into cardiac signaling networks. Circ Res 108:85-97 (2011) doi:10.1161/CIRCRESAHA.110.223602
- Taggart P et al. Anger, emotion, and arrhythmias: from brain to heart. Front Physiol 2:67 (2011) doi:10.3389/fphys.2011.00067
- Bozzi Y et al. Cell signaling underlying epileptic behavior. Front Behav Neurosci 5:45 (2011) doi:10.3389/fnbeh.2011.00045
- Lizcano JM et al. Regulation of BAD by cAMP-dependent protein kinase is mediated via phosphorylation of a novel site, Ser155. Biochem J 349:547-57 (2000) doi:10.1042/bj3490547
- Gerlo S et al. Cyclic AMP: a selective modulator of NF-kappaB action. Cell Mol Life Sci 68:3823-41 (2011) doi:10.1007/s00018-011-0757-8
- Lauder JM. Neurotransmitters as growth regulatory signals: role of receptors and second messengers. Trends Neurosci 16:233-40 (1993) PMID:7688165
- Voglis G and Tavernarakis N. The role of synaptic ion channels in synaptic plasticity. EMBO Rep 7:1104-10 (2006) doi:10.1038/sj.embor.7400830
- Altarejos JY and Montminy M. CREB and the CRTC co-activators: sensors for hormonal and metabolic signals. Nat Rev Mol Cell Biol 12:141-51 (2011) doi:10.1038/nrm3072
- Bozzi Y and Borrelli E. The role of dopamine signaling in epileptogenesis. Front Cell Neurosci 7:157 (2013) doi:10.3389/fncel.2013.00157
- Ceulemans H and Bollen M. Functional diversity of protein phosphatase-1, a cellular economizer and reset button. Physiol Rev 84:1-39 (2004) doi:10.1152/physrev.00013.2003
- Lipinski RJ et al. Unique and complimentary activities of the Gli transcription factors in Hedgehog signaling. Exp Cell Res 312:1925-38 (2006) doi:10.1016/j.yexcr.2006.02.019
- Lasala C et al. SOX9 and SF1 are involved in cyclic AMP-mediated upregulation of anti-Mullerian gene expression in the testicular prepubertal Sertoli cell line SMAT1. Am J Physiol Endocrinol Metab 301:E539-47 (2011) doi:10.1152/ajpendo.00187.2011
- Rosenkranz AC et al. Regulation of protease-activated receptor-1 by vasodilatory prostaglandins via NFAT. Cardiovasc Res 83:778-84 (2009) doi:10.1093/cvr/cvp163
- Lazennec G et al. Activation of peroxisome proliferator-activated receptors (PPARs) by their ligands and protein kinase A activators. Mol Endocrinol 14:1962-75 (2000) doi:10.1210/mend.14.12.0575
- Murthy KS. Signaling for contraction and relaxation in smooth muscle of the gut. Annu Rev Physiol 68:345-74 (2006) doi:10.1146/annurev.physiol.68.040504.094707
- Birukova AA et al. Epac/Rap and PKA are novel mechanisms of ANP-induced Rac-mediated pulmonary endothelial barrier protection. J Cell Physiol 215:715-24 (2008) doi:10.1002/jcp.21354
- Houslay MD and Milligan G. Tailoring cAMP-signalling responses through isoform multiplicity. Trends Biochem Sci 22:217-24 (1997) PMID:9204709
